Organisms with evidence: Arabidopsis thaliana, Arabidopsis thaliana, Batis maritima, Brassica oleracea, Raphanus sativus
Source: PlantCyc 17.0

Reactions in order:
1. S-adenosyl-L-methionine + chloride => S-adenosyl-L-homocysteine + methyl chloride (EC 2.1.1.165)
   enzyme: S-adenosylmethionine: halide ion methyltransferase [Raphanus sativus], encoded by hmt; evidence: PMID 19723322. Note: A cDNA clone was isolated from Raphanus sativus leaves and recombinantly expressed in E.coli. The ORF contains 4 introns. The protein was biochemically characterized and found to share homology with halide ion methyltransferase of other brassicaceae plants. The enzyme was shown to catalyze the formation of methyl iodide, methyl chloride and methyl bromide from SAM.
   enzyme: S-adenosyl-L-methionine:halide/bisulfide methyltransferase [Brassica oleracea], gene not recorded; evidence: PMID 7721844. Note: An enzyme fraction having S-adenosyl-L-methionine:halide/bisulfide methyltransferase activity was purified from leaves of Brassica oleracea. The purified enzyme was biochemically characterized for substrate specificity and other biochemical characters. It catalyzed the methylation of halides using S-adenosyl-L-methionine as the methyl donor. In addition it converted bisulfide to methanethiol.
   enzyme: methyl chloride transferase [Batis maritima], encoded by BMCT; evidence: PMID 9789006, 10097085. Note: Biogenic emissions of methyl halides (methyl chloride, methyl bromide and methyl iodide) are the major source of these compounds into the atmosphere. Halide ion methyltransferase (HMT) and halide/thiol methyltransferase (HTMT) enzymes that produce these compounds have been purified and characterized from several organisms including marine algae, fungi, and higher plants [PMID 2371563, 7721844, 11791711, 14561407]. The enzyme from Batis maritima, a halophytic plant that grows abundantly in salt marshes, has been shown to catalyze the synthesis of methyl chloride from S-adenosyl-L-methionine and chloride ion. The enzyme has been purified 2,700-fold to homogeneity. A 32-aa sequence of an internal fragment was used to isolate the BMCT gene encoding it. The gene was expressed in E. coli and the recombinant enzyme was purified and characterized. The enzyme may be involved in the regulation of intracellular chloride ion concentrations in halophytic plants.
2. S-adenosyl-L-methionine + iodide => S-adenosyl-L-homocysteine + methyl iodide (EC 2.1.1.165)
   enzyme: S-adenosylmethionine: halide ion methyltransferase [Raphanus sativus], encoded by hmt; evidence: PMID 19723322. Note: A cDNA clone was isolated from Raphanus sativus leaves and recombinantly expressed in E.coli. The ORF contains 4 introns. The protein was biochemically characterized and found to share homology with halide ion methyltransferase of other brassicaceae plants. The enzyme was shown to catalyze the formation of methyl iodide, methyl chloride and methyl bromide from SAM.
   enzyme: methyl iodide transferase [Batis maritima], encoded by BMCT; evidence: PMID 9789006, 10097085. Note: Biogenic emissions of methyl halides (methyl chloride, methyl bromide and methyl iodide) are the major source of these compounds into the atmosphere. Halide ion methyltransferase (HMT) and halide/thiol methyltransferase (HTMT) enzymes that produce these compounds have been purified and characterized from several organisms including marine algae, fungi, and higher plants [PMID 2371563, 7721844, 11791711, 14561407]. The enzyme from Batis maritima, a halophytic plant that grows abundantly in salt marshes, has been shown to catalyze the synthesis of methyl chloride from S-adenosyl-L-methionine and chloride ion. The enzyme has been purified 2,700-fold to homogeneity. A 32-aa sequence of an internal fragment was used to isolate the BMCT gene encoding it. The gene was expressed in E. coli and the recombinant enzyme was purified and characterized. The enzyme may be involved in the regulation of intracellular chloride ion concentrations in halophytic plants.
3. S-adenosyl-L-methionine + bromide => S-adenosyl-L-homocysteine + methyl bromide (EC 2.1.1.165)
   enzyme: S-adenosylmethionine: halide ion methyltransferase [Raphanus sativus], encoded by hmt; evidence: PMID 19723322. Note: A cDNA clone was isolated from Raphanus sativus leaves and recombinantly expressed in E.coli. The ORF contains 4 introns. The protein was biochemically characterized and found to share homology with halide ion methyltransferase of other brassicaceae plants. The enzyme was shown to catalyze the formation of methyl iodide, methyl chloride and methyl bromide from SAM.
   enzyme: methyl bromide transferase [Batis maritima], encoded by BMCT; evidence: PMID 9789006, 10097085. Note: Biogenic emissions of methyl halides (methyl chloride, methyl bromide and methyl iodide) are the major source of these compounds into the atmosphere. Halide ion methyltransferase (HMT) and halide/thiol methyltransferase (HTMT) enzymes that produce these compounds have been purified and characterized from several organisms including marine algae, fungi, and higher plants [PMID 2371563, 7721844, 11791711, 14561407]. The enzyme from Batis maritima, a halophytic plant that grows abundantly in salt marshes, has been shown to catalyze the synthesis of methyl chloride from S-adenosyl-L-methionine and chloride ion. The enzyme has been purified 2,700-fold to homogeneity. A 32-aa sequence of an internal fragment was used to isolate the BMCT gene encoding it. The gene was expressed in E. coli and the recombinant enzyme was purified and characterized. The enzyme may be involved in the regulation of intracellular chloride ion concentrations in halophytic plants.
   follows step 1

Genes (2): hmt, BMCT

The pathway described above is: methylhalides biosynthesis (plants)

Identifier: PWY-6730
Pathway class: Other Biosynthesis
Expected taxonomic range: cellular organisms; Viridiplantae
References: PMID 19723322, 10508052

Summary:
In recent years the destruction of the ozone layer due to the action of halogen radicals and its negative effects on earth has occupied scientific and popular imagination. Methyl halides from biogenic emissions are the main transporters of halogen radicals from the atmosphere to stratosphere. Of the halides, methyl chloride is the most abundant and is released from specific fungi and plants and by the burning of biomass. methyl bromide, which was extensively used as a soil fumigant and is known to strongly deplete stratospheric ozone, has been prohibited in recent times, but is produced by some marine organisms. methyl iodide has lesser half life that methyl chloride and methyl bromide but is known to affect the formation of marine aerosol formation and cloud condensation nuclei [PMID 10508052]. The anthropogenic, marine and terrestrial biogenic sources of halides are known [PMID 11791711, 10508052], but the mechanisms of biosynthesis are poorly understood. The enzymes involved are halide ion methyltransferase (HMT) and halide/thiol methyltransferase (HTMT). Several flowering plant families are involved in the formation of methyl halides [PMID 2371563, 7721844].
